dopamine degradation

Source: MetaCyc pathway diagram

Identifier: PWY6666-2

Processes:
1. H2O + O2 + dopamine => 3,4-dihydroxyphenylacetaldehyde + hydrogen peroxide + ammonium
   catalysed by: tyramine oxidase (TynA, TynB); MAO-A [mitochondrial membrane part] (needs or is activated by FAD [mitochondrial membrane part]) (inhibited by phentermine [mitochondrial membrane part], clorgyline [mitochondrial membrane part], octyl β-D-glucopyranoside [mitochondrial membrane part], (S)-amphetamine [mitochondrial membrane part], (R)-amphetamine [mitochondrial membrane part])
2. H2O + 3,4-dihydroxyphenylacetaldehyde + NAD+ => 2 H+ + 3,4-dihydroxyphenylacetate + NADH
   catalysed by: fatty aldehyde dehydrogenase [peroxisomal membrane]
3. 3,4-dihydroxyphenylacetate + SAM => SAH + H+ + homovanillate
4. SAM + dopamine => 3-methoxytyramine + H+ + SAH
   catalysed by: catechol O-methyltransferase, membrane-bound form [membrane] (needs or is activated by Mg2+ [membrane]) (inhibited by entacapone [membrane], SAH [membrane], tolcapone [membrane], tropolone [membrane], nordihydroguaiaretate [membrane], nitecapone [membrane], Ca2+ [membrane], 3-methoxytyramine [membrane])
5. dopamine + PAPS => H+ + 3',5'-ADP + dopamine 3-O-sulfate
   catalysed by: M-PST (inhibited by ATP, 3',5'-ADP)
